MetR regulon
Rhodobacterales bacterium HTCC2654, RegPrecise 3

Biological process: Methionine biosynthesis
Effector: Homocysteine
Regulator family: LysR
Regulator locus tag: RB2654_08000
Regulog: MetR - Rhodobacterales
Regulator type: Transcription factor
Regulation mode: repressor (activator)
Size: 4 genes in 3 operons
Method: comparative genomics reconstruction; positions are relative to the first gene's start codon

Regulated operons:
- metH2-metH. Site: ATGAGCCAGTCTCAT at -89 (score 4.8). Genes: metH2 (RB2654_20213): Methionine synthase I (cobalamin-dependent), methyltransferase domain; metH (RB2654_20218): 5-methyltetrahydrofolate--homocysteine methyltransferase (EC 2.1.1.13).
- metR. Site: GTGAGACAAATTCAT at -47 (score 4.9). Genes: metR (RB2654_08000): Homocysteine-responsive transcriptional regulator of methionine metabolism, LysR family.
- metF. Site: ATGAATTTGTCTCAC at -64 (score 4.9). Genes: metF (RB2654_08005): 5,10-methylenetetrahydrofolate reductase (EC 1.5.1.20).
